Caption: (a) Favorskii rearrangement. (b) Biosynthetic pathway of enterocin and proposed mechanism for EncM.
Paper: The Enzymology of Organic Transformations: A Survey of Name Reactions in Biological Systems**. Chia-I Lin, et al. Angew Chem Int Ed Engl. ;56(13):3446-3489. PMC5477795, F71
Pathway figure: Favorskii rearrangement
